Reaction: ATP + Indolepyruvate + Peptidyl-carrier protein <=> ATP + Diphosphate + (Indol-3-yl)pyruvoyl-[peptidyl-carrier protein]
KEGG reaction R13527

## Equation
ATP + Indolepyruvate + Peptidyl-carrier protein <=> ATP + Diphosphate + (Indol-3-yl)pyruvoyl-[peptidyl-carrier protein]

## Compounds
* ATP (C00002, C10H16N5O13P3)
* Diphosphate (C00013, H4P2O7)
* Indolepyruvate (C00331, C11H9NO3)
* Peptidyl-carrier protein (C21097, HSR)
* (Indol-3-yl)pyruvoyl-[peptidyl-carrier protein] (C23063, C11H8NO2SR)

## Enzymes
* didemethylasterriquinone D synthase (EC 6.4.1.12)

## Orthologs
* didemethylasterriquinone D synthase (tdiA, K28345)

## Comment
* the first step of two-step reaction (see R13526, R13527+R13528)
